MNXR174123: anthocyanin 3'-O-beta-glucosyltransferase

Reaction: UDP + Anthocyanin 3'-O-beta-D-glucoside = flavylium + UDP-alpha-D-glucose
Not balanced or not checked.
Compounds:
- UDP (MNXM1102128; chebi:58223), C9H11N2O12P2, charge -3, SMILES O=C1C=CN([C@@H]2O[C@H](COP(=O)([O-])OP(=O)([O-])[O-])[C@@H](O)[C@H]2O)C(=O)N1
- Anthocyanin 3'-O-beta-D-glucoside (MNXM726484; chebi:79976), C21H21O7, charge 1, SMILES OC[C@H]1O[C@@H](OC2=CC3=CC=CC=C3[O+]=C2C2=CC=CC=C2)[C@H](O)[C@@H](O)[C@@H]1O
- flavylium (MNXM11591; chebi:36121), C15H11O, charge 1, SMILES C1=CC=C(C2=[O+]C3=CC=CC=C3C=C2)C=C1
- UDP-alpha-D-glucose (MNXM1364019; chebi:58885), C15H22N2O17P2, charge -2, SMILES O=C1C=CN([C@@H]2O[C@H](COP(=O)([O-])OP(=O)([O-])O[C@H]3O[C@H](CO)[C@@H](O)[C@H](O)[C@H]3O)[C@@H](O)[C@H]2O)C(=O)N1
EC numbers: 2.4.1.238 (delphinidin 3,5-di-O-glucoside 3'-O-glucosyltransferase)

The same reaction in each source database:
- ModelSEED rxn17583 (anthocyanin 3'-O-beta-glucosyltransferase; 2.4.1.238-RXN.c; 3'GT; UDP-glucose:anthocyanin 3'-O-beta-D-glucosyltransferase; UDP-glucose:anthocyanin 3'-O-glucosyltransferase): Anthocyanins + UDP-GLUCOSE = UDP + Anthocyanin-3-O-beta-D-glucosides
